Organism: Arabidopsis thaliana
Source: PlantGSEA

Genes (20):
AT1G26680, AT2G24650, AT2G24680, AT2G24690, AT2G24700, AT3G06220, AT3G46770, AT3G53310, AT4G31620, AT4G31630, AT4G31640, AT4G31650, AT4G31660, AT4G31680, AT4G31690, AT4G33280, AT5G09780, ATCSLC08, REM1, RTV1

Gene set: REM_TRANSCRIPTION_FACTOR_FAMILY
REM Transcription Factor Family
Collection: other
